Aluminum
Sus scrofa, Comparative Toxicogenomics Database, MeSH D000535

Aluminum affects the activity of protein:
- PLA2G4A (PMID 17279785)

Aluminum binds to protein:
- YWHAZ (PMID 29385627)

Interactions in context:
- Aluminum affects the expression of and affects the phosphorylation of and affects the localization of MAPT protein (PMID 29385627)
- [Aluminum binds to YWHAZ protein] inhibits the reaction [YWHAZ protein binds to MAPT protein] (PMID 29385627)
- Aluminum inhibits the reaction [MAPT protein binds to YWHAZ protein] (PMID 29385627)
